dermatan sulfate biosynthesis (MetaCyc pathway; reactions matched in BKMS-react)

1. chondroitin-[core protein] = dermatan-[core protein]
   enzyme: chondroitin-glucuronate 5-epimerase (EC 5.1.3.19) [Homo sapiens DSE; Mus musculus Dse]
   note: natural substrates, polymer, protein
   ids: MetaCyc CHONDROITIN-GLUCURONATE-5-EPIMERASE-RXN
2. dermatan-[core protein] + 3'-phosphoadenylyl-sulfate = [dermatan sulfate] containing 4-O-sulfo-N-acetyl-D-galactosamine + adenosine 3,5'-bisphosphate + H+
   enzyme: dermatan 4-sulfotransferase (EC 2.8.2.35) [Homo sapiens CHST14; Mus musculus Chst14]
   note: natural substrates, generic, protein
   ids: MetaCyc RXN-11555
3. dermatan-[core protein] + 3'-phosphoadenylyl-sulfate = [dermatan-sulfate] containing 2-O-sulfo-alpha-L-iduronate + adenosine 3,5'-bisphosphate + H+
   enzyme:  (EC 2.8.2)
   note: natural substrates, generic, protein
   ids: MetaCyc RXN-11561
4. [dermatan sulfate] containing 4-O-sulfo-N-acetyl-D-galactosamine + 3'-phosphoadenylyl-sulfate = dermatan sulfate containing 4-O-sulfo-N-acetyl-D-galactosamine and L-iduronate 2-O-sulfate + adenosine 3,5'-bisphosphate + H+
   enzyme:  (EC 2.8.2)
   note: natural substrates, generic
   ids: MetaCyc RXN-22503
5. [dermatan-sulfate] containing 2-O-sulfo-alpha-L-iduronate + 3'-phosphoadenylyl-sulfate = dermatan sulfate containing 4-O-sulfo-N-acetyl-D-galactosamine and L-iduronate 2-O-sulfate + adenosine 3,5'-bisphosphate + H+
   enzyme: dermatan 4-sulfotransferase (EC 2.8.2.35) [Homo sapiens CHST14; Mus musculus Chst14]
   note: natural substrates, generic
   ids: MetaCyc RXN-22504
6. dermatan sulfate containing 4-O-sulfo-N-acetyl-D-galactosamine and L-iduronate 2-O-sulfate + 3'-phosphoadenylyl-sulfate = dermatan sulfate containing 4,6-di-O-sulfo-N-acetyl-D-galactosamine and L-iduronate 2-O-sulfate + adenosine 3,5'-bisphosphate + H+
   enzyme: N-acetylgalactosamine 4-sulfate 6-O-sulfotransferase (EC 2.8.2.33) [Homo sapiens CHST15; Mus musculus Chst15]
   note: natural substrates, generic
   ids: MetaCyc RXN-7953
Gene names in square brackets are Swiss-Prot proteins with that EC number.